# TPPP
Type: protein
Organism: Homo sapiens
Identifier: O94811
Protein name: Tubulin polymerization-promoting protein

Curated causal relations that act on it:
- CDK5 (Cyclin-dependent kinase 5) down-regulates the activity of TPPP by phosphorylation at Thr14 (PAKAANRtPPKSPGD), Ser160 (GVTKAISsPTVSRLT), Ser18 (ANRTPPKsPGDPSKD).
  Evidence (PMID 17693641; in vitro): Here we show that TPPP induces tubulin self-assembly into intact frequently bundled microtubules, and that the phosphorylation of specific sites distinctly affects the function of TPPP. The phosphorylation sites Thr(14), Ser(18), Ser(160) for Cdk5; Ser(18), Ser(160) for ERK2, and Ser(32) for PKA were identified by mass spectrometry. The phosphorylation by ERK2 or Cdk5 resulted in the loss of microtubule-assembling activity of TPPP.
- MAPK1 (Mitogen-activated protein kinase 1) down-regulates the activity of TPPP by phosphorylation at Ser160 (GVTKAISsPTVSRLT), Ser18 (ANRTPPKsPGDPSKD).
  Evidence (PMID 17693641; in vitro): Here we show that TPPP induces tubulin self-assembly into intact frequently bundled microtubules, and that the phosphorylation of specific sites distinctly affects the function of TPPP. The phosphorylation sites Thr(14), Ser(18), Ser(160) for Cdk5; Ser(18), Ser(160) for ERK2, and Ser(32) for PKA were identified by mass spectrometry. The phosphorylation by ERK2 or Cdk5 resulted in the loss of microtubule-assembling activity of TPPP.
- PRKACA (cAMP-dependent protein kinase catalytic subunit alpha) acts, with unknown effect, on TPPP by phosphorylation at Ser32 (DRAAKRLsLESEGAG).
  Evidence (PMID 17693641; in vitro): Here we show that TPPP induces tubulin self-assembly into intact frequently bundled microtubules, and that the phosphorylation of specific sites distinctly affects the function of TPPP. The phosphorylation sites Thr(14), Ser(18), Ser(160) for Cdk5; Ser(18), Ser(160) for ERK2, and Ser(32) for PKA were identified by mass spectrometry. The phosphorylation by ERK2 or Cdk5 resulted in the loss of microtubule-assembling activity of TPPP. Thus our data suggest that ERK2 or Cdk5 can perturb the interaction of TPPP with tubulin, in contrast to PKA that is ineffective in this respect.